Pathway figure: Programmed cell death protein 1 (PD-1) mediated intracellular signaling events during T cell activation
Paper: Anti-PD-1 and Anti-CTLA-4 Therapies in Cancer: Mechanisms of Action, Efficacy, and Limitations. Judith A. Seidel, et al. Front Oncol. 2018;8:86. PMC5883082, Figure 1
Text mining of the figure suggests these Homo sapiens genes: CD80, CD86, CD28, LCK, GRB2, CD4

Caption: Programmed cell death protein 1 (PD-1) mediated intracellular signaling events during T cell activation. (1) Upon T cell activation, the extracellular receptors PD-1, CD28, and the T cell receptor (TCR) complex (including CD4 or CD8) bind their ligands PD-L1 or PD-L2, CD80 or CD86, and major histocompatibility complex (MHC) class I or II, respectively. This brings all the receptors into close proximity with each other at the immunological synapse and allows them to interact with each other. (2) The Src kinase Lck (P56Lck), which is bound to the intracellular tail of CD4 and CD8, can now phosphorylate the tyrosine residues on the intracellular tails of PD-1 and CD28 as well as the CD3ζ chain of the TCR/CD3 complex. (3a) Phosphorylation of the immunoreceptor tyrosine-based switch motif (ITSM) motif on the intracellular tail of PD-1 allows recruitment of the Src homology region 2 domain-containing phosphatase 2 (SHP-2), resulting in the activation of SHP-2 phosphatase activity. SHP-1 may also bind PD-1 but to a lesser extent than SHP-2. (3b) Simultaneously, the phosphorylated tail of CD28 is now able to recruit PI-3K and Grb2 among other signaling molecules. (4) Through close proximity at the immunological synapse, PD-1-associated SHP-2 can dephosphorylate the cytoplasmic tail of CD28, and to a lesser extent that of the CD3ζ chain, therefore preventing the recruitment of further downstream signaling molecules associated with these molecules. SHP-2 may also dephosphorylate PD-1, causing auto-regulation of this inhibitory pathway. (5) CD28 provides critical signals alongside TCR stimulation, and the abrogated binding of PI3K and Grb2 to this receptor therefore leads to decreased signaling in pathways important for IL-2 production, survival, proliferation, and certain effector functions. In the absence of its ligands, PD-1 is not recruited to the immune synapse and can therefore not interfere with activation signaling. (6) The inhibitory receptor CTLA-4 primarily restricts CD28 signaling indirectly by reducing the availability of CD80 and CD86, to which it binds with a much higher affinity than the co-stimulatory receptor CD28. Sources (–).
